Patl1, protein associated with topoisomerase II homolog 1 (yeast) (Rattus norvegicus)

Lipid-related gene in the LIPID MAPS Proteome Database (LMP013456). Gene ID 361736. UniProt B5DF93.

Synonyms: Pat1b; RGD1305514;
Map Location: 1q43
KEGG pathways: Decapping complex; RNA degradation
Reactome pathways: Deadenylation-dependent mRNA decay; Gene Expression; mRNA decay by 5' to 3' exoribonuclease
GO function: RNA binding (ISS); poly(A) RNA binding (IEA); poly(G) binding (IEA); poly(U) RNA binding (IEA)
GO process: cytoplasmic mRNA processing body assembly (ISS); deadenylation-dependent decapping of nuclear-transcribed mRNA (ISS)
GO component: CCR4-NOT complex (IEA); cytoplasmic mRNA processing body (ISS); nucleus (IEA)
Domains: Topo_II-assoc_PAT1